CMP-N-acetylneuraminate + nLc6Cer <=> CMP + VI6NeuAc-nLc6Cer
KEGG reaction R06216

Equation:
CMP-N-acetylneuraminate + nLc6Cer <=> CMP + VI6NeuAc-nLc6Cer

Pathways:
  Glycosphingolipid biosynthesis - lacto and neolacto series (map00601)

Enzymes:
  (EC 2.4.3.-)
